Relations of Homo sapiens LIG4 in PhosphoSitePlus, through Pathway Commons

LIG4 has its phosphorylation controlled by PRKDC [PMID 15194694].